Curated chemical-gene interactions, Comparative Toxicogenomics Database (part 1 of 3)
Organism: Mus musculus

The compound results in increased expression of mRNA:
- Aacs, Aatk, Abca1, Abca17, Abca2, Abca5, Abca6, Abcb10, Abcb1b, Abcb9, Abcc1, Abcc12, Abcc4, Abcf1, Abcg1, Abhd11, Abhd12, Abhd13, Abhd14a, Abhd17b, Abhd2, Abhd4, Abhd6, Abhd8, Abi1, Abi2, Ablim1, Ablim2, Abo, Abr, Abraxas2, Acaca, Acacb, Acbd4, Acbd6, Ace, Acer2, Acer3, Ackr2, Ackr3, Acot11, Acot7, Acox1, Acp2, Acp6, Acsbg1, Acsl3, Actl6b, Actr10, Actr1a, Actr1b, Actr3, Actr3b, Actr6, Acvr1, Acvr1b, Acvr1c, Adam15, Adam22, Adam23, Adamts2, Adamtsl4, Adap1, Adarb1, Adck1, Adcy1, Adcy2, Adcy3, Adcy5, Add1, Adgrb2, Adgrb3, Adgrl1, Adgrl4, Adh7, Adhfe1, Adipor1, Adissp, Adm, Adora1, Adra1b, Adrb1, Adrb2, Adss2, Afap1l1, Agap2, Agap3, Agbl3, Agfg1, Ago3, Ago4, Agpat3, Agpat5, Agrn, Agt, Agtpbp1, Agtr1a, Ahdc1, Aifm2, Aig1, Aip, Ajap1, Ak1, Ak3, Ak5, Akain1, Akap1, Akap5, Akap7, Akirin1, Akirin2, Akr1b1, Akr1c18, Akr1c19, Akt3, Aktip, Alad, Alas1, Alcam, Aldh1a2, Aldh1a3, Aldh1l1, Aldh3a2, Aldh5a1, Aldoc, Alg14, Alg5, Alk, Alox8, Aloxe3, Amhr2, Amigo1, Amigo2, Amn, Amotl2, Ampd2, Ampd3, Amph, Amy1, Amz2, Ang, Angel1, Angpt4, Ank, Ankib1, Ankmy1, Ankmy2, Ankra2, Ankrd12, Ankrd13b (PMID 37019170)
- Ankrd13c, Ankrd13d, Ankrd22, Ankrd24, Ankrd29, Ankrd34a, Ankrd34b, Ankrd35, Ankrd37, Ankrd40, Ankrd44, Ankrd46, Ankrd55, Ankrd66, Ankrd9, Anks1b, Ano1, Ano2, Ano5, Ano7, Ano8, Anpep, Anxa1, Aoc1l1, Aox3, Ap1ar, Ap1b1, Ap1s3, Ap2a1, Ap2a2, Ap2m1, Ap3s1, Apaf1, Apbb1ip, Aph1b, Aph1c, Aplp1, Aplp2, Apobec1, Apobec3, Apol10b, Apold1, App, Appl2, Aqp4, Aqp9, Arap2, Arel1, Arf3, Arfgef3, Arfip1, Arfip2, Arhgap20, Arhgap23, Arhgap24, Arhgap26, Arhgap39, Arhgap44, Arhgdig, Arhgef17, Arhgef18, Arhgef26, Arhgef3, Arhgef37, Arhgef38, Arhgef4, Arid4a, Arl1, Arl15, Arl2, Arl4a, Arl4c, Arl5c, Arl6ip5, Arl8a, Arl8b, Armc2, Armc6, Armc9, Armh1, Arnt2, Arpc5, Arpp21, Arrdc1, Arrdc3, Arrdc4, Arsb, Arsk, Artn, Asb13, Asb16, Asic2, Aspg, Asphd1, Asrgl1, Atf7, Atg12, Atg13, Atg16l2, Atg2b, Atg3, Atg9a, Atg9b, Atl2, Atosb, Atp10a, Atp11a, Atp13a2, Atp13a3, Atp13a5, Atp1a2, Atp1a3, Atp1b1, Atp1b2, Atp2a2, Atp2b2, Atp2b4, Atp2c2, Atp5mj, Atp5mk, Atp6v0a1, Atp6v0c, Atp6v0d1, Atp6v0e, Atp6v0e2, Atp6v1b1, Atp6v1b2, Atp6v1c1, Atp6v1d, Atp6v1e1, Atp6v1g2, Atp8a1, Atp8b1, Atp9a, Atrip, Atxn1, Atxn1l, Atxn3, Atxn7, Atxn7l3, Aup1, Avpr1a, Azin1, B3galnt1, B3galt1, B3galt2, B3galt5, B3galt6, B3gat1, B3gat2 (PMID 37019170)
- B3gnt3, B3gnt8, B4galnt1, B4galt2, B4galt5, B4galt6, B4galt7, B4gat1, Baalc, Bach1, Bad, Bag5, Baiap2, Baiap2l2, Bak1, Barx2, Batf2, Bbc3, Bbip1, Bbof1, Bcan, Bcat1, Bcl2a1d, Bcl2l1, Bcl2l2, Bcl3, Bcl6, Bcl7a, Bcl9, Bcl9l, Bdh1, Bdkrb2, Bean1, Begain, Best1, Bhlhe22, Bhlhe40, Bicral, Bin1, Bloc1s2, Bloc1s6, Bmal1, Bmerb1, Bmi1, Bmp10, Bmp3, Bmp8a, Bmpr1a, Bmpr1b, Bmpr2, Bmyc, Bnip3l, Bnip5, Bok, Borcs5, Bpifb4, Bpifc, Bpnt1, Bpnt2, Brd3os, Brdt, Brf2, Bri3bp, Brinp1, Brinp2, Brinp3, Brk1, Brox, Bsg, Bsn, Bst1, Btbd1, Btbd10, Btbd3, Btbd6, Btbd8, Btnl12, Bzw2, C1d, C1galt1, C1qb, C1qc, C1qtnf4, C2, C2cd2l, C2cd4a, C2cd4c, C3, C5ar2, C9orf72, Cables1, Cabp1, Cabyr, Cacna1a, Hpca, Cacna1d, Cacna1e, Cacna1i, Cacna2d1, Cacna2d3, Cacnb2, Cacng3, Cacng8, Cadm1, Cadm2, Cadm3, Cadm4, Cadps2, Calb1, Calb2, Calhm6, Calm1, Calm3, Calml3, Caln1, Calr3, Caly, Camk1, Camk1d, Camk1g, Camk2a, Camk2b, Camk2d, Camk2g, Camk2n2, Camk4, Camkk1, Camkk2, Camkv, Camsap2, Camsap3, Camta1, Camta2, Cap2, Capn12, Capn5, Capn8, Capsl, Capza2, Ca10, Ca12, Ca8, Card14, Carmil1, Carmil2, Casp1, Casp12, Casp3, Casp4, Casp7, Cass4 (PMID 37019170)
- Castor1, Castor2, Catsper4, Catspere2, Cav1, Cav2, Cbarp, Cbfa2t2, Cbfa2t3, Cbln2, Cbln4, Cbr2, Cbr3, Cbx4, Cbx6, Cbx7, Cc2d1a, Ccbe1, Ccdc106, Ccdc112, Ccdc116, Ccdc122, Ccdc134, Ccdc148, Ccdc149, Ccdc152, Ccdc166, Ccdc184, Ccdc190, Ccdc198, Ccdc28b, Ccdc32, Ccdc43, Ccdc57, Drc2, Ccdc74a, Ccdc85a, Ccdc87, Cckbr, Ccl27a, Ccl5, Ccl8, Ccng1, Ccng2, Ccni, Ccpg1, Ccr1l1, Ccr5, Ccser2, Cd14, Cd163, Cd164l2, Cd180, Cd200, Cd209f, Cd244a, Cd24a, Cd276, Cd302, Cd320, Cd36, Cd47, Cd52, Cd55, Cd79b, Cd81, Cd9, Cdc37l1, Cdc42, Cdc42bpa, Cdc42ep3, Cdcp1, Cdh10, Cdh13, Cdh16, Cdh17, Cdh18, Cdh4, Cdh6, Cdh8, Cdip1, Cdk18, Cdk20, Cdk5r1, Cdk6, Cdkal1, Cdkl1, Cdkl3, Cdkn1a, Cdkn2d, Cdnf, Cdo1, Cds1, Cds2, Ceacam1, Ceacam11, Ceacam12, Ceacam13, Ceacam14, Ceacam15, Ceacam16, Ceacam18, Ceacam19, Ceacam3, Ceacam5, Celf2, Celf4, Cend1, Cenpb, Cep15, Cep170b, Cep295nl, Cep350, Cept1, Cerk, Ces2b, Ces2f, Ces2g, Cetn4, Cfap119, Cfap144, Cfap157, Cfap20, Cfap20dc, Cfap221, Cfap251, Cfap298, Cfap36, Cfap418, Cfap52, Cfap68, Cfap90, Cfh, Cfl2, Cftr, Cgn, Cgref1, Chac2, Chadl, Chchd4, Chd3, Chd5, Chd9, Chga, Chic2, Chit1, Chl1, Chmp1a, Chmp2b, Chmp3 (PMID 37019170)
- Chmp4b, Chmp7, Chn2, Chodl, Chpt1, Chrd, Chrm1, Chrm2, Chrm3, Chrnb1, Chst1, Chst10, Chst11, Chst12, Chst4, Churc1, Cib2, Cibar1, Cilp2, Cimap1b, Cipc, Cirbp, Cisd1, Cisd3, Cited2, Cited4, CK137956, Ckmt1, Clasp2, Clca3a1, Clca4a, Clca4b, Clcn4, Clcn6, Cldn10, Cldn15, Cldnd1, Clec10a, Clec12a, Clec12b, Clec2l, Clec9a, Clic3, Clic5, Clip3, Clip4, Clk1, Clk3, Clk4, Clmp, Clock, Clps, Clptm1, Clptm1l, Clstn1, Clstn3, Cltb, Clu, Cmc1, Cmip, Cmpk1, Cmpk2, Cmtm4, Cnih3, Cnksr1, Cnnm1, Cnot6l, Cnp, Nppc, Cnr1, Cnrip1, Cntn3, Cntn4, Cntn5, Cntn6, Cntnap3, Cntnap4, Cntnap5c, Coa5, Cobl, Cog7, Col19a1, Col4a3, Col4a4, Col5a3, Col6a4, Col6a5, Commd3, Commd6, Commd7, Comt, Comtd1, Coq10b, Coq5, Coro1a, Coro2a, Cox17, Cox18, Cp, Cpa3, Cpa6, Cpd, Cpe, Cplx1, Cpm, Cpne2, Cpne4, Cpne6, Cpne7, Cpne8, Cpox, Cpped1, Cracdl, Cracr2b, Cradd, Crct1, Creb5, Crebl2, Creld2, Crhr1, Crim1, Crip1, Crip2, Crlf1, Crlf2, Crmp1, Crtac1, Crtc1, Cry1, Cryab, Crybb1, Csdc2, Csf2rb2, Csf3, Csmd1, Csmd3, Csnk1g3, Csnk2a1, Cst3, Cst6, Csta2, Cstpp1, Ctnnbip1, Ctnnd2, Cts3, Cts6, Ctsb, Ctsd, Ctse, Ctsf, Ctsj (PMID 37019170)
- Ctsm, Ctso, Ctsq, Ctsr, Ctsz, Cttnbp2nl, Ctu1, Ctxn2, Cuedc2, Cul9, Cuzd1, Cx3cl1, Cxcl17, Cxcl9, Cyb561, Cyb5d2, Cybrd1, Cygb, Cyp11a1, Cyp11b1, Cyp1a1, Cyp26b1, Cyp27b1, Cyp2ab1, Cyp2c70, Cyp2j9, Cyp2s1, Cyp2u1, Cyp39a1, Cyp46a1, Cyp4f13, Cyp4x1, Cyp7b1, Cyria, Cyrib, Cys1, Cysrt1, Cystm1, Cyth3, D5Ertd579e, D8Ertd738e, Daam2, Dact2, Dad1, Dag1, Dagla, Dapk1, Dazap2, Dazl, Dbi, Dbndd2, Dbp, Dbx2, Dcaf10, Dcaf4, Dcaf5, Dcaf6, Dcbld1, Dcbld2, Dclk1, Dclk3, Dcp1b, Dctn2, Dctn4, Dctn6, Dda1, Ddah1, Ddhd1, Ddn, Ddo, Ddx19b, Ddx24, Deaf1, Def8, Degs1, Dennd11, Dennd3, Dennd4b, Dennd4c, Depp1, Derl1, Derl3, Desi1, Det1, Dexi, Dgcr6, Dgkb, Dgkd, Dgkg, Dgkq, Dgkz, Dglucy, Dhcr24, Dhdds, Dhps, Dhrs13, Dhrs9, Dhx32, Dhx57, Diaph1, Dio2, Dip2c, Dipk1a, Dipk1b, Diras1, Diras2, Dkk3, Dleu7, Dlg1, Dlg2, Dlg4, Dlg5, Dlgap1, Dlk2, Dlx5, Dlx6, Dmac2l, Dmkn, Dmwd, Dmxl2, Dnaaf11, Dnah12, Dnah2, Dnaja4, Dnajb14, Dnajb9, Dnajc1, Dnajc12, Dnajc18, Dnajc27, Dnajc3, Dnajc4, Dnajc5, Dnajc6, Dnal1, Dnase1l2, Dnase1l3, Dnase2a, Dner, Dnhd1, Dnm1, Dnm3, Dnmt3l, Doc2a, Doc2b, Dock10, Dock9, Dok4, Dok7, Dop1b (PMID 37019170)
- Dpp10, Dppa5a, Dpt, Dpy19l2, Dpy19l4, Dpy30, Dpysl2, Dpysl3, Dpysl5, Dram1, Dram2, Drd1, Drd2, Dscaml1, Dsg3, Dstyk, Dtd1, Dtnb, Dtnbp1, Dtx1, Dtx3l, Duox1, Duoxa1, Dusp14, Dusp15, Dusp22, Dusp23, Dusp29, Dusp7, Dusp8, Dym, Dync1h1, Dync1i1, Dynlt2b, Dyrk1a, Dyrk2, Ebf1, Ecsit, Edaradd, Edem3, Ednra, Ednrb, Eea1, Eef1a2, Eef1akmt3, Eef1e1, Eef2k, Eeig1, Eeig2, Eepd1, Efcab10, Efcab15, Efcab5, Efcab6, Efhc1, Efna3, Efnb3, Egfr, Egln1, Egln3, Egr1, Egr3, Ehbp1l1, Ehd3, Ehf, Ei24, Eid1, Eid2, Eid2b, Eif2ak1, Eif4a2, Eif4ebp2, Eif5a2, Elapor1, Elfn1, Elfn2, Elmo1, Elmod1, Eloc, Elovl4, Emc1, Emc3, Emc4, Emc7, Eml2, Emp2, Emx2, Enc1, Endod1, Eno3, Enoph1, Entpd6, Entrep2, Epb41l1, Epb41l4b, Epdr1, Ephb6, Ephx4, Epm2a, Epm2aip1, Epn1, Epn2, Epsti1, Eqtn, Erap1, Erbb4, Erc2, Erg28, Ergic1, Eri3, Erich2, Erlec1, Erlin2, Esd, Esr1, Etfbkmt, Ethe1, Etv1, Evi2a, Evi5, Evpl, Exd1, Exoc2, Exoc5, Exoc6b, Exoc8, Exph5, Extl2, Extl3, Ezh1, F11, F11r, F13a1, Faap100, Fabp5, Fabp7, Fam107a, Fam110b, Fam110c, Fam117b, Siral2, Fam124a, Fam131a, Fam131c, Fam135b, Fam13a, Fam149a, Fam151b, Fam163b, Fam171a2 (PMID 37019170)
- Fam174a, Fam184a, Fam184b, Fam185a, Fam20b, Fam20c, Fam217b, Fam220a, Fam229b, Fam234a, Fam234b, Fam241a, Fam241b, Fam3c, Fam43b, Fam53b, Fam81a, Fam8a1, Fam98c, Far2, Farp1, Fasn, Fastkd1, Fbll1, Fbln7, Fbxl16, Fbxl5, Fbxo10, Fbxo11, Fbxo17, Fbxo2, Fbxo25, Fbxo27, Fbxo3, Fbxo31, Fbxo32, Fbxo34, Fbxo4, Fbxo41, Fbxo44, Fbxo45, Fbxo7, Fbxo9, Fbxw11, Fbxw17, Fbxw2, Fbxw5, Fbxw7, Fcgbpl1, Fcgr4, Fcho2, Fchsd1, Fchsd2, Fcna, Fdft1, Fdps, Fech, Fer1l4, Fez1, Fgf12, Fgf14, Fgf18, Fgf9, Fgfr1, Fgfr2, Fgfrl1, Fgl2, Fgr, Fhip2a, Fhl4, Fig4, Fitm2, Fkbp1b, Flacc1, Flot2, Flt1, Fmnl1, Fmnl2, Fmo2, Fndc1, Fndc10, Fndc4, Fndc5, Folh1, Fos, Fosl2, Foxj2, Foxj3, Foxk2, Foxl3, Foxn3, Foxo1, Foxo3, Foxp1, Foxred2, Foxs1, Frg2f1, Frmd3, Frmd4b, Frmd5, Frmpd1, Frrs1l, Frs3, Fry, Fsd1, Fsd1l, Fstl5, Fth1, Fto, Fuca1, Fuca2, Fuom, Furin, Fxyd1, Fxyd2, Fxyd3, Fxyd4, Fxyd5, Fxyd6, Fxyd7, Fyb2, Fzd8, G0s2, Gaa, Gabarapl2, Gabbr1, Gabbr2, Gabra1, Gabra2, Gabra4, Gabra5, Gabrb1, Gabrb3, Gabrg1, Gabrg3, Gabrr2, Gad1, Gadd45b, Gal3st1, Galc, Galns, Galnt13, Galnt15, Galnt17, Galnt18, Galnt6, Galntl6, Galt, Ggta1, Gan, Ganc (PMID 37019170)
- Gap43, Garnl3, Gars1, Gas6, Gas7, Drc4, Gatm, Gbp2, Gbp4, Gbp7, Gchfr, Gck, Gda, Slc25a16, Gdap1, Gde1, Gdpd1, Gem, Get1, Gfap, Gfra2, Gfra4, Ggact, Ggct, Ggh, Ggt1, Ggt5, Ghdc, Ginm1, Gipc3, Git1, Gja4, Gjc2, Gk5, Gkn1, Gkn2, Glb1l, Glg1, Glra3, Glrb, Glrx2, Gls, Gls2, Glt1d1, Glt8d1, Glud1, Glul, Gm2a, Gmcl1, Gmds, Gmfb, Gmip, Gml, Gml2, Gmpr, Gna15, Gnai1, Gnal, Gnao1, Gnaq, Gnat1, Gnaz, Gnb1, Gnb4, Gnb5, Gne, Gng12, Gng3, Gng4, Gng7, Gnl1, Gnptab, Gns, Golga2, Golga7, Golga7b, Golgb1, Golm2, Golph3, Gorasp1, Gosr1, Gpam, Gpatch11, Gpc5, Gpcpd1, Gpd1, Gpd1l, Gpd2, Gphn, Gpld1, Gpm6a, Gpr107, Gpr12, Gpr135, Gpr137, Gpr146, Gpr149, Gpr155, Gpr15lg, Gpr161, Gpr162, Gpr17, Gpr176, Gpr180, Gpr21, Gpr26, Gpr27, Gpr35, Gpr4, Gpr61, Gpr62, Gpr65, Gpr68, Gpr75, Gpr83, Gpr88, Gprc5b, Gprin1, Gprin2, Gprin3, Gpsm1, Gpx1, Gpx3, Gpx6, Gramd1b, Gramd2a, Gramd4, Grb14, Grb2, Gria1, Gria2, Grid1, Grik1, Grik4, Grin2a, Grin2b, Grin2d, Grin3a, Grip1, Grip2, Grk2, Grk3, Grk4, Grm1, Grm2, Grm3, Grm5, Grm7, Grm8, Grp, Gsap, Gsg1l (PMID 37019170)
- Gsk3a, Gstm4, Gstm5, Gstp1, Gstt1, Qtman, Gtf2b, Gtf2h5, Gucy1a1, Gucy1b1, Gucy1b2, Guk1, Gusb, Gvin1, Gvin2, Gyg1, H13, H1f2, H2-Aa, H2-Ab1, H2-D1, H2-DMa, H2-DMb1, H2-Eb1, H2-K1, H2-Q2, H2-Q4, H2-Q6, H2-Q7, H2-T22, H2-T23, Habp4, Hacd1, Hacd2, Hacl1, Hagh, Hapln4, Has3, Haus4, Havcr2, Hbegf, Hcfc1r1, Hcfc2, Hck, Hcn1, Hcn2, Hcn3, Hcrtr1, Hcrtr2, Hcst, Hdac11, Hdac7, Heca, Hectd2, Henmt1, Hepacam, Herc3, Hes7, Hexd, Hexim2, Hfe, Hgf, Met, Hgsnat, Higd1a, Higd1b, Higd2a, Hint1, Hip1r, Hipk1, Hipk2, Hipk3, Hipk4, Hivep2, Hivep3, Hk1, Hk2, Hmbox1, Hmces, Hmgcr, Hnmt, Hoga1, Homer1, Hook2, Hoxa5, Hoxb5, Hoxb6, Hoxb7, Hoxb8, Hoxc4, Hoxc5, Hp, Hpcal4, Hpgds, Hps1, Hr, Hras, Hrh1, Hrh2, Hrk, Hs3st2, Hs3st3b1, Hs3st4, Hs3st6, Hsbp1, Hsd11b1, Hsd17b2, Hsdl1, Hsf4, Hspa13, Hspa1a, Hspb2, Htr1a, Htr1b, Htr1d, Htr2b, Htr4, Htr5a, Htr5b, Htr6, Htr7, Htra3, Htra4, Htt, Hyal1, Ica1, Ica1l, Icam5, Icmt, Id2, Ide, Iffo1, Iffo2, Ifi47, Ifit1bl1, Ifit2, Ifitm10, Ifitm2, Ifitm3, Ifitm6, Ifnar2, Ifngr1, Ifngr2, Ifnk, Ift46, Ift57, Ift70b, Igfbp3, Igfbp5, Igip, Igsf21 (PMID 37019170)
- Igsf3, Iigp1, Ikzf1, Il10ra, Il17rb, Il17rc, Il18bp, Il1rap, Il24, Il31ra, Il34, Il36b, Il3ra, Il4, Il4ra, Il5ra, Il6ra, Ildr1, Hacl2, Inafm1, Inafm2, Inha, Inhba, Inhbb, Inka2, Inpp1, Inpp4a, Inpp5a, Inpp5d, Inpp5f, Inpp5j, Insig2, Insr, Insyn1, Insyn2a, Ints10, Ipcef1, Ipo4, Drc11l, Iqce, Iqsec1, Irag2, Irak1bp1, Irak2, Irf1, Irf2, Irf2bpl, Irf5, Irf7, Irgm1, Irgq, Isca1, Ism1, Isoc1, Isoc2b, Itch, Itfg1, Itm2b, Itm2c, Itpk1, Itpka, Itpkc, Itpr1, Itpr2, Itprid2, Itsn2, Ivns1abp, Izumo4, Jade2, Jak2, Jakmip1, Jakmip3, Jazf1, Jcad, Jchain, Jmy, Josd1, Jph2, Jph4, Jsrp1, Jtb, Kank3, Kap, Kash5, Kat2b, Kazn, Kbtbd7, Kcmf1, Kcna6, Kcnab1, Kcnb1, Kcnc2, Kcnd2, Kcnf1, Kcnh1, Kcnip1, Kcnip2, Kcnip3, Kcnip4, Kcnj10, Kcnj16, Kcnj2, Kcnj3, Kcnj4, Kcnk1, Kcnk13, Kcnk2, Kcnk3, Kcnk4, Kcnk9, Kcnma1, Kcnn3, Kcnq1, Kcnq4, Kcnq5, Kcnrg, Kcns1, Kcns2, Kcnt1, Kcnt2, Kcnv1, Kcnv2, Kctd1, Kctd13, Kctd4, Kctd7, Kctd8, Kdelr1, Kdm2a, Kdm4c, Keap1, Khdc1a, Khdc1c, Khdrbs3, Kics2, Kidins220, Kif13b, Kif1a, Kif1b, Kif3a, Kif3b, Kif3c, Kif5a, Kif5c, Kifap3, Kifbp, Kifc2, Kifc3, Kirrel3, Kiss1r (PMID 37019170)
- Kit, Kitl, Klf15, Klf2, Klf7, Klf9, Klhdc1, Klhdc10, Klhl18, Klhl2, Klhl23, Klhl24, Klhl26, Klhl32, Klhl33, Klhl42, Klhl5, Klhl7, Klhl8, Klk14, Klk1b1, Klk1b24, Klk4, Klk9, Kmt2a, Kpna1, Kpna6, Kptn, Krt13, Krt14, Krt16, Krt222, Krt6a, Krt80, Krt87, Ksr1, L3mbtl1, L3mbtl3, L3mbtl4, Lamc2, Lamp1, Lamtor4, Lamtor5, Lancl1, Laptm4a, Laptm5, Large1, Larp1, Larp1b, Larp4b, Larp6, Lasp1, Lax1, Lclat1, Lcmt1, Ldah, Ldb2, Ldhd, Ldlrad4, Lef1, Lefty2, Lepr, Leprot, Lfng, Lgals3bp, Lgalsl, Lgi1, Lgi2, Lgmn, Lgr6, Lhfpl3, Lhfpl5, Lhpp, Lhx8, Liat1, Limch1, Limk2, Lin52, Lin7b, Lingo1, Lingo2, Lingo3, Lipa, Lipe, Lipg, Lix1l, Lmbr1, Lmo2, Lmo4, Lmtk2, Lmx1b, Lnpep, Lnx1, Lonrf2, Loricrin, Lpcat2, Lpcat4, Mboat2, Lpin1, Lpl, Lpo, Lratd1, Lrch1, Lrfn1, Lrfn2, Lrfn3, Lrfn5, Lrguk, Lrp1, Lrp10, Lrp11, Lrp12, Lrp8, Lrrc18, Lrrc20, Lrrc25, Lrrc3, Lrrc31, Lrrc34, Lrrc3b, Lrrc4c, Lrrc55, Lrrc57, Lrrc7, Lrrc73, Lrrc74b, Lrrc75a, Lrrc8a, Lrrc8b, Lrrc8e, Lrriq3, Lrrn2, Lrrn4cl, Lrrtm1, Lrrtm2, Lrrtm3, Lrrtm4, Lrtm2, Lsamp, Lsm11, Lst1, Ltbp3, Lurap1, Luzp2, Ly6c1, Ly6d, Ly6e, Ly6f, Ly6g6c, Ly6h, Ly6k (PMID 37019170)
- Ly9, Lynx1, Lypd6, Lypd6b, Lyplal1, Lyrm4, Lyrm7, Lyrm9, Lyset, Lysmd4, Lyz1, Lzts3, Macir, Mafg, Mag, Magi2, Majin, Mal, Mal2, Mall, Malrd1, Malt1, Man1a, Manba, Maneal, Mansc1, Map1a, Map2k4, Map3k1, Map3k10, Map3k14, Map3k2, Map3k20, Map3k21, Map3k5, Map3k6, Map3k9, Map4k1, Map6, Mapk1, Mapk14, Mapk15, Mapk3, Mapk8ip1, Mapk8ip3, Mapk9, Mapkbp1, Mapt, Marchf11, Marchf2, Marchf4, Marchf8, Marchf9, Mark3, Mark4, Mast2, Mast3, Mat2b, Matcap2, Matk, Max, Mb21d2, Mblac2, Mbnl1, Mbnl2, Mboat7, Mbp, Mcf2l, Mchr1, Mcpt4, Mcu, Mcub, Mcur1, Mdga2, Me1, Me3, Mef2a, Mef2c, Mef2d, Megf11, Meiosin, Mesp2, Metrnl, Mettl21a, Mettl22, Mfap3l, Mff, Mfge8, Mfn2, Slc68a2, Mfsd6, Mfsd8, Mgat1, Mgat3, Mgat4a, Mgat4b, Mgat5, Mgat5b, Mgl2, Mgll, Mgp, Mgrn1, Mgst3, Mia3, Mical1, Mical2, Mical3, Micos10, Micu2, Micu3, Mief2, Mindy1, Mindy2, Mindy3, Mipep, Misp3, Mixl1, Mknk2, Mkrn2, Mlc1, Mlh3, Mlip, Mllt11, Mllt6, Mlph, Mlxip, Mlycd, Mmab, Mmd2, Mmp12, Mmp17, Mmp23, Mmp24, Mmp7, Mmp9, Mms19, Mocos, Mok, Morn2, Morn4, Mosmo, Mospd3, Mpc1, Mpp7, Mppe1, Mpv17l, Mpzl3, Mr1, Mrap2, Mras (PMID 37019170)
- Mrgpre, Mrgprg, Mri1, Mrm1, Mrm3, Mrpl33, Mrpl50, Mrtfb, Ms4a10, Msantd1, Msc, Msl1, Msl3l2, Msmo1, Msrb1, Msrb2, Mt3, Mta3, Mtfr1l, Mtln, Mtmr6, Mtpn, Mtss1, Mtss2, Mturn, Mtus1, Muc16, Muc20, Mucl3, Mvd, Mvk, Mxi1, Myb, Myl10, Myl12b, Myl6b, Mylip, Myo16, Myo18b, Myo1c, Myo5a, Myt1l, N4bp1, N4bp2l1, Naa60, Naa80, Nacc1, Nadk, Naip1, Nalcn, Nap1l5, Napg, Napsa, Nat14, Nav1, Nav2, Nav3, Naxe, Nbea, Ncald, Ncdn, Nckap1, Ncoa3, Ndfip1, Ndfip2, Ndrg2, Ndrg3, Ndst1, Ndufa3, Ndufa5, Ndufa8, Ndufaf4, Ndufaf5, Ndufaf6, Ndufb10, Ndufb3, Ndufc2, Nebl, Necab1, Necap1, Necap2, Nectin1, Nedd4l, Nedd9, Negr1, Neil2, Nek10, Nek7, Nek8, Nell1, Nell2, Nenf, Neo1, Neto1, Neu3, Neurl1a, Neurl1b, Neurl2, Neurog2, Nf1, Nf2, Nfatc2, Nfe2l3, Nfix, Nfkbia, Nfkbid, Nfkbie, Ngb, Ngef, Nherf2, Nhlrc1, Nhsl3, Niban2, Nicn1, Nim1k, Nipsnap2, Nipsnap3b, Nkain2, Nkiras1, Nkiras2, Nlgn1, Nln, Nlrp12, Nlrp6, Nmb, Nmbr, Nmnat2, Nmt2, Nod1, Nod2, Nog, Nol4, Nol6, Npas1, Npas2, Npas4, Npb, Npbwr1, Npc1, Npc1l1, Npdc1, Npffr1, Nprl2, Nptn, Nptx1, Nptx2, Nptxr, Npy, Npy1r, Npy2r (PMID 37019170)
- Npy5r, Nr1d1, Nr3c1, Nr3c2, Nr4a2, Nr4a3, Nrg1, Nrg2, Nrg3, Nrgn, Nrsn1, Nrsn2, Nrxn1, Nrxn2, Nrxn3, Nsf, Nsg1, Nsg2, Nsmf, Nt5c, Nt5c3, Nt5dc3, Nt5e, Ntf3, Ntf5, Ntm, Ntpcr, Ntrk2, Ntrk3, Nts, Ntsr1, Ntsr2, Nub1, Nucb1, Nucb2, Nudcd3, Nudt13, Nudt16, Nudt18, Nudt19, Nudt3, Nup58, Nupr2, Nus1, Nwd1, Nwd2, Nxnl2, Nxph1, Nxph2, Nxph3, Oat, Ocel1, Ociad1, Ociad2, Odaph, Ogfod1, Ogfod2, Ogfrl1, Olfm1, Olfm3, Olfm4, Olig1, Olig2, Omd, Omg, Omp, Opcml, Oplah, Or2z9, Or8b53, Orai1, Orai2, Ormdl3, Os9, Osbp2, Osbpl10, Osbpl1a, Osbpl7, Osbpl9, Osgin1, Osgin2, Ostm1, Otof, Otogl, Otud1, Otulinl, Oxct1, Oxsr1, Oxtr, P2rx2, P2rx5, P2rx6, P2rx7, P2ry1, P4ha2, Pabpc1l, Pacc1, Pacrg, Pacs2, Pacsin1, Padi1, Pafah1b1, Paip2b, Pak6, Pakap, Pam, Pan3, Panx2, Paox, Papln, Papss2, Paqr5, Paqr7, Paqr8, Paqr9, Parm1, Parp12, Parp6, Parp8, Pax8, Paxx, Pbp2, Pbx1, Pcbp4, Pcdh1, Pcdh10, Pcdh17, Pcdh20, Pcdh7, Pcdha10, Pcdha2, Pcdha5, Pcdha6, Pcdha7, Pcdha9, Pcdhac2, Pcdhb12, Pcdhb13, Pcdhb14, Pcdhb17, Pcdhb18, Pcdhb20, Pcdhb7, Pcdhb9, Pcdhga1, Pcdhga3, Pcdhga4, Pcdhga6, Pcdhga7, Pcdhgb2 (PMID 37019170)
- Pcdhgc3, Pcdhgc4, Pcgf2, Pcmtd1, Pcmtd2, Pcnx1, Pcnx4, Pcp4, Pcyox1, Pcyt1a, Pde10a, Pde1a, Pde1c, Pde3a, Pde4a, Pde4b, Pde4dip, Pde7b, Pde8b, Pdgfb, Pdgfra, Pdk1, Pdk2, Pdk4, Pdp1, Pdpk1, Pdrg1, Pdxk, Pdxp, Pdyn, Pdzd2, Pdzd7, Pdzrn4, Pea15a, Peak1, Peds1, Peli3, Per1, Per2, Perm1, Perp, Pex11a, Pex11b, Pex16, Pex3, Pfdn5, Pfkfb2, Pfkfb3, Pfkp, Pfn2, Pgap2, Pgap4, Pgbd5, Pglyrp1, Pgp, Pgr, Pgrmc2, Phactr1, Phactr3, Phaf1, Phf11a, Phf11b, Phf11d, Phf20, Phf24, Phkg2, Phlda3, Phlpp2, Phospho2, Phpt1, Phyhip, Phyhipl, Pianp, Pias2, Pick1, Pigg, Pigk, Pik3ca, Pik3cb, Pik3r1, Pik3r2, Pik3r5, Pim3, Pink1, Pip4k2a, Pip4k2b, Pip5k1a, Pip5k1c, Pip5kl1, Pithd1, Pitpna, Pitpnc1, Pitpnm1, Pitpnm2, Pitpnm3, Piwil4, Pja2, Pkd1l2, Pkdrej, Pkhd1l1, Pkia, Pkp4, Pla1a, Pla2g12a, Pla2g15, Pla2g3, Pla2g4e, Pla2g5, Pla2g7, Plaat1, Plb1, Plcb1, Plcd3, Plcd4, Plch2, Plcl1, Plcl2, Plcxd1, Plcxd2, Pld6, Plekha3, Plekha5, Plekhb2, Plekhf2, Plekhg5, Plekhm1, Plekhm2, Plekhn1, Plekhs1, Plgrkt, Plin4, Plin5, Plk2, Plk5, Plpbp, Plpp1, Plpp3, Plpp5, Plpp6, Plpp7, Plppr1, Plppr2, Plppr4, Plppr5, Plscr4, Plxdc1, Plxdc2, Plxna2, Pmel, Pmepa1 (PMID 37019170)
- Pml, Pmm1, Pmvk, Pnkd, Pnma2, Pnma8b, Pnma8c, Pnp2, Pnpla2, Pnpla7, Pnpla8, Pnpo, Pofut4, Pold4, Pole4, Polr2l, Polr3g, Polr3gl, Polr3h, Polr3k, Pomgnt1, Pomgnt2, Pomk, Popdc3, Pou3f1, Pou6f1, Ppargc1a, Ppfia2, Ppfia3, Ppfia4, Ppfibp1, Ppip5k1, Ppm1a, Ppm1e, Ppm1h, Ppp1cb, Ppp1r12b, Ppp1r13b, Ppp1r13l, Ppp1r14c, Ppp1r16a, Ppp1r16b, Ppp1r1a, Ppp1r2, Ppp1r26, Ppp1r37, Ppp1r3d, Ppp1r3e, Ppp1r9a, Ppp1r9b, Ppp2ca, Ppp2cb, Ppp2r2b, Ppp2r5a, Ppp2r5c, Ppp3ca, Ppp3cc, Ppp3r1, Ppp5c, Ppt1, Ppt2, Ppy, Prap1, Prdx5, Prelid3a, Prex1, Prkab2, Prkaca, Prkacb, Prkag2, Prkag3, Prkar2a, Prkca, Prkcb, Prkce, Prkcg, Prkci, Prkcq, Prkd3, Prl3a1, Prl3b1, Prl3c1, Prl5a1, Prl7c1, Prl8a6, Prl8a8, Prl8a9, Prlr, Prmt2, Prnp, Proc, Prodh, Prok2, Prr18, Prr19, Prr3, Prr5, Prrt3, Prrt4, Prss29, Prune1, Prxl2b, Prxl2c, Psap, Psapl1, Psca, Psd2, Psd3, Psen1, Psen2, Psg16, Psg17, Psg18, Psg19, Psg20, Psg21, Psg23, Psg25, Psg26, Psg27, Psg28, Psg29, Psmb10, Psmb8, Psmb9, Psmd8, Psme1, Ptdss1, Ptdss2, Ptgdr2, Ptges, Ptges2, Ptgfrn, Pth2r, Pthlh, Ptk2b, Ptp4a3, Ptpdc1, Ptpn18, Ptpn22, Ptpn3, Ptpn5, Ptpn9, Ptpra, Ptprh, Ptprj, Ptprk, Ptprm, Ptprn, Ptpro (PMID 37019170)
- Ptprr, Ptpru, Ptprz1, Pura, Pxk, Pygb, Qki, Qpct, Qpctl, Qrfpr, Qser1, Qsox1, Rab10, Rab11a, Rab11fip2, Rab11fip5, Rab12, Rab15, Rab19, Rab1a, Rab20, Rab21, Rab22a, Rab23, Rab24, Rab25, Rab26, Rab27a, Rab27b, Rab2a, Rab2b, Rab30, Rab31, Rab33b, Rab36, Rab3a, Rab3b, Rab3d, Rab3gap2, Rab40b, Rab40c, Rab4a, Rab5b, Rab5c, Rab6a, Rab6b, Rab7, Rab7b, Rabac1, Rabgef1, Rabggta, Rac1, Rac3, Rad51d, Radil, Rala, Ralbp1, Ralgps1, Ralyl, Ramac, Ramp1, Ranbp9, Rap1gap2, Rap1gds1, Rap2a, Rapgef2, Rapgef4, Rapgefl1, Rarres1, Rasa3, Rasd1, Rasd2, Rasgef1a, Rasgef1b, Rasgef1c, Rasgrf1, Rasgrf2, Rasgrp2, Rasip1, Rasl10a, Rasl10b, Rasl11b, Rasl12, Rassf5, Rassf9, Rbfa, Rbfox1, Rbfox2, Rbfox3, Rbl2, Rbm11, Rcan1, Rcan3, Rd3, Rdh11, Rdh14, Reep1, Reep5, Reep6, Rell2, Relt, Repin1, Rer1, Rerg, Resp18, Retnla, Retreg1, Retreg2, Rfk, Rfng, Rfxap, Rgcc, Rgl3, Rgmb, Rgs1, Rgs10, Rgs11, Rgs14, Rgs17, Rgs4, Rgs5, Rgs6, Rgs7, Rgs9, Rgsl1, Rheb, Rhob, Rhof, Rhot1, Rhou, Ric1, Rilpl2, Rimbp2, Rimkla, Rimklb, Rims1, Rims4, Rin2, Ripor1, Ripor2, Ripor3, Rit2, Rita1, Rlf, Rlig1, Rmc1, Rmdn1, Rmdn3, Rmnd5a, Rmnd5b (PMID 37019170)
- Rnase4, Rnf103, Rnf112, Rnf123, Rnf13, Rnf14, Rnf141, Rnf180, Rnf181, Rnf182, Rnf183, Rnf19b, Rnf208, Rnf215, Rnf216, Rnf217, Rnf222, Rnf227, Rnf32, Rnf39, Rnf41, Rnls, Ro60, Rogdi, Romo1, Rorb, Rp9, Rph3a, Rpn2, Rprml, Rps27, Rps6ka5, Rragd, Rras2, Rsad1, Rsph3b, Rtn4, Rtn4r, Rtp4, Rubcn, Rufy2, Rufy3, Rundc3b, Rusc1, Rwdd2a, Rxfp1, Rxfp2, Rxrg, Rxylt1, Rybp, Ryk, Ryr3, S100a13, S100a14, S1pr5, Saa3, Samd12, Samd15, Samd4b, Samd8, Samd9l, Samtor, Sap30, Sar1a, Satb2, Sc5d, Scai, Scamp5, Scap, Sccpdh, Scd1, Scd2, Scd4, Scel, Scfd2, Scg5, Scgb1a1, Scimp, Scmh1, Scml4, Scn1a, Scn1b, Scn2a, Scn3b, Scn4a, Scn8a, Scn9a, Scnn1a, Scoc, Scrg1, Sctr, Scyl1, Sdc2, Sdccag8, Sdf4, Sdhaf1, Sdr39u1, Sdr42e1, Sec11c, Sec22c, Sec23a, Sec61g, Sectm1b, Selenbp1, Selenoi, Selenok, Selenom, Selenop, Selplg, Sema3b, Sema3d, Sema4b, Sema4g, Sema6b, Sema7a, Septin4, Septin5, Septin7, Sergef, Serinc1, Serinc2, Serinc3, Serp2, Serpina1e, Serpinb6c, Serpinb8, Serpine2, Sertm1, Sestd1, Setd7, Sez6l2, Sfi1, Sft2d1, Sft2d1rt, Sftpd, Sfxn1, Sfxn3, Sfxn5, Sgk1, Sgk3, Sgpp1, Sgsh, Sgsm1, Sgsm3, Sh2b2, Sh2d5, Sh3bp5, Sh3gl2, Sh3gl3, Sh3glb1 (PMID 37019170)
- Sh3glb2, Sh3rf2, Sh3rf3, Sh3yl1, Shank1, Shank2, Shank3, Shfl, Shisa3, Shisa6, Shisa9, Shld1, Shpk, Siae, Siah1a, Sigmar1, Sik1, Sik3, Sil1, Sin3b, Sipa1l3, Sirpa, Sirt3, Sirt4, Sirt5, Skap1, Ski, Skic8, Skil, Skp1, Slain1, Slc11a2, Slc12a5, Slc12a6, Slc13a5, Slc15a1, Slc15a2, Slc15a3, Slc16a11, Slc16a4, Slc17a5, Slc18a1, Slc18a2, Slc18b1, Slc1a1, Slc1a6, Slc22a17, Slc22a4, Slc22a5, Slc23a4, Slc24a2, Slc24a3, Slc25a1, Slc25a12, Slc25a18, Slc25a19, Slc25a22, Slc25a23, Slc25a25, Slc25a32, Slc25a40, Slc25a44, Slc25a51, Slc26a1, Slc26a10, Slc26a8, Slc26a9, Slc28a2, Slc30a2, Slc30a3, Slc30a4, Slc30a7, Slc31a2, Slc32a1, Slc33a1, Slc35a3, Slc35a5, Slc35b1, Slc35b2, Slc35c1, Slc35d3, Slc35e2, Slc35f3, Slc35f4, Slc35f5, Slc35f6, Slc36a4, Slc37a3, Slc39a13, Slc39a3, Slc3a2, Slc41a1, Slc41a2, Slc43a2, Slc45a1, Slc49a4, Slc4a3, Slc4a4, Slc4a8, Slc5a6, Slc5a9, Slc66a2, Slc6a1, Slc6a11, Slc6a17, Slc6a18, Slc6a19, Slc6a6, Slc6a7, Slc7a1, Slc7a14, Slc7a4, Slc7a5, Slc7a8, Slc8a2, Slc8a3, Slc9b1, Slc9b2, Slco1a6, Slco2a1, Slco3a1, Slco4c1, Slfn3, Slfn5, Slit1, Slitrk3, Smad4, Smad6, Smap2, Smarca2, Smarcd3, Smg6, Smim1, Smim12, Smim13, Smim17, Smim19, Tzmp1, Smim29, Smim30, Smim32, Smim40, Smim45, Smim7, Smpd1, Smpd3, Smpdl3a, Smpdl3b, Smurf2, Snap25 (PMID 37019170)
- Snap47, Snap91, Snapc1, Snca, Sncb, Snph, Snrk, Snrpn, Snta1, Sntb2, Sntg1, Snurf, Snx11, Snx13, Snx16, Snx21, Snx22, Snx24, Snx27, Snx32, Snx7, Sobp, Socs2, Socs5, Socs7, Sod3, Sos2, Sowaha, Sox5, Spaca6, Sparcl1, Spata2l, Spata6l, Spata7, Spcs1, Spcs2, Spdef, Sphkap, Spin1, Spint2, Spire1, Spns2, Spns3, Spock2, Spon1, Sppl2a, Spred1, Spred2, Spring1, Sprn, Sprr2a3, Sprr2f, Spryd3, Spryd7, Spsb1, Spsb2, Spsb3, Sptbn2, Sptbn4, Sptssa, Sqle, Srcin1, Srd5a1, Srgap1, Srgap2, Srgap3, Srp72, Srsf12, Ss18l1, Ssbp2, Ssh1, Sst, Sstr1, Sstr5, Ssu2, St3gal2, St3gal4, St3gal6, St6gal2, St6galnac4, St6galnac5, St6galnac6, St7, St8sia2, St8sia3, St8sia5, Stac, Stambp, Stambpl1, Stap1, Stard7, Stat5b, Stc1, Stim1, Stim2, Stimate, Stk25, Stk32b, Stk32c, Stk38l, Stmn2, Stmn3, Stox1, Stox2, Stpg1, Stradb, Strip2, Stum, Stx11, Stx12, Stx16, Stx1a, Stx7, Stxbp1, Stxbp3, Stxbp5, Stxbp6, Styk1, Styx, Suds3, Sulf2, Sult1d1, Sult1e1, Sult4a1, Sumf1, Sv2a, Sv2b, Sval2, Svip, Sybu, Syna, Syndig1l, Syngap1, Syngr3, Synpr, Sys1, Syt1, Syt16, Syt17, Syt3, Syt6, Syt7, Syt8, Tac1, Tacstd2, Tafa1, Tafa2, Tafa5, Tagap, Tango2 (PMID 37019170)
- Taok3, Tap1, Tap2, Tapt1, Tars3, Tasp1, Tatdn2, Tbc1d10a, Tbc1d10c, Tbc1d12, Tbc1d14, Tbc1d16, Tbc1d20, Tbc1d22b, Tbc1d24, Tbc1d2b, Tbc1d30, Tbc1d4, Tbc1d8, Tbc1d9, Tbca, Tbl1xr1, Tbl2, Tc2n, Tcaim, Tcea2, Tcerg1l, Tcf25, Tcfl5, Tcim, Tcp11l2, Tcta, Tdrd6, Tdrd7, Tecpr1, Tef, Tekt1, Tekt5, Tenm4, Tent4a, Tent5b, Terf2, Terf2ip, Tesc, Tesk1, Tet2, Tex2, Tex261, Tex51, Tfcp2l1, Tgfa, Tgfbrap1, Tgoln1, Tha1, Thap3, Them4, Thnsl1, Thra, Thrsp, Thy1, Ticam1, Timm10b, Timm9, Timp2, Timp3, Timp4, Tiprl, Tjp3, Tk2, Tlcd4, Tle5, Tll1, Tlr6, Tm2d1, Tm7sf3, Tm9sf2, Tmbim4, Tmbim6, Tmc3, Tmc7, Tmcc1, Tmcc3, Tmco1, Slc9d1, Tmed10, Tmed8, Tmeff1, Tmem100, Slc38a12, Tmem106b, Tmem106c, Tmem117, Tmem119, Tmem120b, Tmem121, Tmem127, Tmem130, Tmem131, Tmem132b, Tmem135, Tmem139, Tmem140, Tmem141, Tmem143, Tmem150c, Tmem151a, Tmem154, Tmem158, Tmem160, Tmem161a, Tmem161b, Tmem167, Tmem167b, Tmem170b, Tmem178, Tmem179, Tmem181a, Tmem183a, Tmem184b, Tmem184c, Tmem185b, Tmem19, Tmem191, Tmem200c, Tmem213, Tmem215, Tmem218, Tmem221, Tmem229a, Tmem232, Tmem234, Tmem238, Tmem240, Gprasp3, Tmem248, Tmem252, Tmem256, Tmem266, Tmem268, Tmem278, Cdc50a, Tmem38a, Tmem38b, Tmem40, Tmem41b, Tmem43, Tmem44, Tmem50a, Tmem50b, Tmem52 (PMID 37019170)
- Tmem52b, Tmem59, Tmem59l, Tmem60, Tmem62, Tmem65, Tmem70, Tmem74, Tmem74b, Tmem87b, Tmem8b, Tmem9, Tmem91, Tmem9b, Tmie, Tmod1, Tmod2, Tmsb10, Tmt1a, Tmtc1, Tmub1, Tnc, Tnfaip3, Tnfaip8l3, Tnfrsf1b, Tnfrsf21, Tnfrsf23, Tnfrsf8, Tnfsf12, Tnks, Tnnc1, Tnpo2, Tnr, Tnrc6b, Tnxb, Tob2, Togaram2, Tollip, Tomm20, Tomm40l, Top3b, Tor1b, Tor4a, Tpbpa, Tpbpb, Tpp1, Tppp, Tprg1l, Tprkb, Tpsb2, Trabd2b, Traf3, Trak2, Trank1, Trappc10, Trappc14, Trappc3, Treh, Trem2, Trhr, Trim12a, Trim23, Trim26, Trim3, Trim30a, Trim30d, Trim39, Trim56, Trim63, Trim67, Trim7, Trim9, Triobp, Triqk, Trmt9b, Trpc3, Trpc4, Trpc7, Trpm2, Trpm3, Trpv4, Tsc22d1, Tshr, Tshz1, Tshz2, Tshz3, Tsn, Tspan1, Tspan5, Tspan9, Tspyl5, Tst, Ttc19, Ttc21a, Ttc28, Ttc34, Ttc39a, Ttc7b, Ttc9, Ttc9b, Ttl, Ttll13, Ttll7, Ttll9, Ttpa, Tuba8, Tubb2a, Tubg2, Tuft1, Tulp4, Tunar, Tusc2, Txnip, Tymp, Uap1, Uba7, Ubald1, Ubc, Ube2b, Ube2d1, Ube2d2a, Ube2e2, Ube2f, Ube2g1, Ube2g2, Ube2j1, Ube2k, Ube2ql1, Ube2v2, Ube2z, Ubl3, Ubl5, Ubr3, Ubr5, Ubtd1, Ubxn7, Uchl1, Uchl3, Ucp2, Ufsp1, Ugcg, Uggt1, Uhmk1, Ulk2, Umad1, Unc13a, Unc13c, Unc5d, Unc80, Unc93a, Upk1a (PMID 37019170)
- Upk3b, Urgcp, Usf3, Ush2a, Usp12, Usp13, Usp18, Usp2, Usp24, Usp29, Usp30, Usp35, Usp42, Usp46, Usp54, Uspl1, Ust, Vamp1, Vamp2, Vamp4, Vapa, Vax2, Vcpkmt, Vhl, Vldlr, Vmac, Vmn2r29, Vmn2r57, Vmn2r87, Vmp1, Vopp1, Vps26b, Vps29, Vps35, Vps41, Vps45, Vps4a, Vps52, Vps53, Vsig10l, Vsig2, Vsir, Vsnl1, Vstm2a, Vstm2b, Vstm5, Vti1a, Vti1b, Vwa5a, Vwc2, Vwc2l, Vwce, Wasf1, Washc3, Wasl, Wbp4, Wdfy1, Wdfy3, Wdr1, Wdr17, Wdr27, Wdr35, Wdr38, Wdr41, Wdr47, Wdr59, Wdr72, Wdtc1, Wfdc1, Wfdc10, Wfdc16, Wfdc3, Whrn, Wipi1, Wnt5a, Wnt7b, Wrnip1, Wsb2, Wwc1, Xaf1, Xkr6, Xrcc4, Xrn1, Yaf2, Yars1, Ybx1, Ydjc, Yipf2, Yipf5, Ykt6, Ywhab, Ywhag, Ywhaz, Chchd2l2, Zbtb32, Zbtb34, Zbtb38, Zbtb4, Zbtb6, Zbtb7a, Zbtb7b, Zbtb8a, Zbtb8b, Zc2hc1a, Zc2hc1c, Zc3h11a, Zc3h7b, Zcchc24, Zdbf2, Zdhhc13, Zdhhc14, Zdhhc2, Zdhhc20, Zdhhc23, Zdhhc24, Zdhhc5, Zer1, Zfand2a, Zfp120, Zfp174, Zfp235, Zfp236, Zfp239, Zfp276, Zfp282, Zfp346, Zfp354a, Zfp354c, Zfp358, Zfp365, Zfp37, Zfp385a, Zfp385b, Zfp39, Zfp40, Zfp420, Zfp455, Zfp46, Zfp503, Zfp52, Zfp53, Zfp560, Zfp575, Zfp579, Zfp622, Zfp639, Zfp641, Zfp661, Zfp677, Zfp68 (PMID 37019170)
- Zfp704, Zfp706, Zfp715, Zfp719, Zfp72, Zfp74, Zfp763, Zfp770, Zfp772, Zfp773, Zfp791, Zfp799, Zfp804a, Zfp827, Zfp853, Zfp91, Zfp945, Zfp947, Zfp949, Zfp950, Zfp951, Zfp952, Zfp955b, Zfp956, Zfp983, Zfr, Zfr2, Zftraf1, Zfyve27, Zfyve9, Zhx1, Zhx2, Zhx3, Zim1, Zkscan2, Zkscan4, Zmat3, Zmat4, Zmpste24, Zmym6, Zmynd11, Zmynd12, Zmynd8, Znrf1, Znrf2, Zpbp, Zranb1, Zscan18, Zwint (PMID 37019170)
- A4galt, Prxl2c, Abat, Abcb6, Abcf3, Ablim3, Ache, Acot1, Acot13, Acot2, Acot4, Acot8, Acox3, Ada, Adam18, Adam21, Adck5, Adcy4, Adgrg1, Adh5, Adss1, Aebp1, Aff1, Afg1l, Afg2a, Agap1, Agpat4, Gpat3, Agtrap, Ahi1, Akap3, Akap8l, Akr1b7, Akr1c21, Aldh1l2, Aldh2, Aldh3b1, Aldh6a1, Amfr, Amt, Ankzf1, Anxa4, Anxa5, Aopep, Apba1, Apmap, Arfgap3, Arhgap12, Arhgdib, Arhgef2, Arhgef6, Ark2c, Arrdc2, Arsa, Arsg, Asah1, Ascc2, Atf3, Atf6, Atosa, Atp2a3, Atp6ap2, Atp6v0b, Atp6v1a, Atp6v1f, Atp6v1g1, Atp6v1h, Atraid, Avil, Bbs5, Bco1, Bend6, Bex1, Bhlhe41, Bid, Blvrb, Bola1, Bri3, Bscl2, Btbd35f28, Btg2, Camk2n1, Capn1, Capn2, Ca11, Ca13, Ca6, Card19, Carf, Catsper2, Ccdc107, Ccdc136, Ccdc22, Ccdc7a, Ccdc7b, Ccr3, Cd274, Cd40, Cd59a, Cd59b, Cd63, Cd82, Cdc14b, Cdc42ep5, Cdh12, Cdh24, Cdk15, Cdk5, Cdsn, Cebpd, Cebpg, Cfap45, Cfap57, Chac1, Chchd10, Chchd6, Chid1, Chka, Chp2, Chpf2, Ciart, Cimap1c, Cimap2, Clba1, Clcn7, Clec4a2, Clec4b1, Cln3, Cln5, Cmss1, Cnbd2, Cnnm4, Cnppd1, Cntn1, Cntnap1, Cntnap5b, Coasy, Coq10a, Coro1b, Coro7, Cox6a2, Cpeb1, Cpeb4, Cpne5, Cpt1c, Cr1l, Creb3, Crebrf, Creg1, Cryz (PMID 34520793)
- Cryzl1, Csrnp1, Cstb, Ctbs, Cth, Ctla2a, Ctns, Ctsa, Ctsl, Cyb5r1, Cyb5r2, Cyp19a1, Cyp4b1, Dcun1d3, Ddit3, Ddit4, Ddrgk1, Ddx25, Dedd2, Defa22, Dennd2d, Dennd4a, Dennd6b, Dgat2, Dgka, Dgkh, Dhrs7, Dhtkd1, Dmtn, Dnah1, Dnaja3, Dnajb12, Dnajb2, Dok1, Dph7, Dpp6, Dpp7, Dsg1c, Dtna, Dtx3, Dus2, Dusp10, Dusp12, Dusp16, Dusp3, Dusp4, Dync2li1, Dyrk4, Ebf4, Ecel1, Ecscr, Eif1ad8, Emp3, Eng, Enkur, Eno2, Enpp5, Entpd3, Entpd5, Ephx1, Erdr1x, Ergic3, Ern1, Ero1a, Esp34, Evi5l, Extl1, F3, Fa2h, Fabp3, Fads3, Fads6, Faim2, Niban1, Retreg1, Fam135a, Antkmt, Abraxas1, Washc2, Fam221b, Fasl, Fbxl2, Fbxl4, Fbxo6, Fbxw10, Fbxw14, Fbxw9, Fetub, Ffar4, Fhdc1, Fkbp11, Flcn, Flnc, Flot1, Flt3l, Fmo9, Fnip1, Fnip2, Ftl1, Fundc2, Fyn, Fzd6, Gab2, Gabarap, Gabarapl1, Gadd45a, Galnt3, Gch1, Gclc, Gdf15, Gfi1, Gfod1, Gga2, Ghitm, Glmp, Gng8, Gnpda1, Gnpnat1, Got1, Gpatch2l, Gpr137b, Gpr137b-ps, Gpr19, Gpr85, Gpx4, Grhl2, Grin1, Grina, Grn, Gstm1, Gstm6, Gsto1, Gstp-ps, Gstt2, Gtpbp2, Gys1, H2-M3, Hax1, Hbp1, Hdac8, Hddc2, Helz2, Herpud1, Hexa, Hexb, Hey1, Hibch, Hid1, Hint2, Hmgcs2 (PMID 34520793)

Compound: decamethrin (MeSH C017180)
